cg0454 regulon
Corynebacterium glutamicum ATCC 13032, Abasy Atlas

Repressed targets (3):
- cg0456, major facilitator superfamily permease: weak evidence
- cg0455, major facilitator superfamily permease: weak evidence
- cg0454: weak evidence
